Pathway figure: Kaposi Sarcoma
Paper: Kaposi Sarcoma. Ethel Cesarman, et al. Nat Rev Dis Primers. 2019 Jan 31;5(1):9-9. PMC6685213, F4
Possible Homo sapiens genes, matched automatically to the figure's text: TLR2, TLR4, CGAS, TLR3, TLR8, TLR7, IL16, MAVS, TLR9, TRAF6, TRAF3, TBK1, MYD88, IRF3, IRF7

Caption: Kaposi sarcoma herpesvirus (KSHV) encodes an arsenal of viral proteins that modulate multiple innate immune pathways. KSHV viral interferon regulatory factor 1 (vIRF1), viral G protein-coupled receptor (vGPCR) and replication and transcription activator (RTA) can downregulate Toll-like receptor 2 (TLR2) and TLR4, and TRIF (also known as TIR domain-containing adaptor molecule 1 (TICAM1)), a TLR adaptor protein, is further inhibited by KSHV RTA. Inhibition of these TLR signalling pathways results in the downregulation of the type I interferon response. Ubiquitylation of the RNA sensor, retinoic acid-inducible gene I protein (RIG-I), which is crucial for its activation, is inhibited by KSHV ORF64, resulting in the dampening of RIG-I activity and inhibition of the interferon response. KSHV vIRFs and ORF45 can inhibit activation of cellular IRFs such as IRF3 and IRF7. Cyclic GMP-AMP synthase (cGAS)–stimulator of interferon genes protein (STING) is a cytosolic DNA sensing pathway, and cGAS activation is inhibited by KSHV ORF52 and KSHV latency-associated nuclear protein (LANA), whereas KSHV vIRF1 prevents STING association with the serine/threonine-protein kinase TBK1, thereby inhibiting interferon production through the pathway mediated by IRF3 and IRF7. The NOD-, LRR- and pyrin domain-containing 1 (NLRP1) inflammasome, which comprises NLRP1, apoptosis-associated speck-like protein containing a CARD (ASC) and pro-caspase-1, is inhibited by KSHV ORF63, resulting in inhibition of IL-1β and IL-18 activation. 5'ppp, 5'-triphosphate; dsRNA, double-stranded RNA; MAVS, mitochondrial antiviral-signalling protein; MDA5, melanoma differentiation-associated protein 5; MyD88, myeloid differentiation primary response protein MyD88; NF-κB, nuclear factor-κB; NLR, Nod-like receptor; TRAF3, TNF receptor-associated factor 3; Ub, ubiquitin.
